DCP1A-DCP2 Decapping complex
Homo sapiens, CORUM

Although the authors suggest the existence of a protein complex containing DCP proteins and UPF proteins they also state that there is currently no direct evidence for the significance of a strong interaction between hUpf1 and hDcp proteins.

Functions: cytoplasm; RNA catabolic process
Purification: coimmunoprecipitation
Reference: PMID 12417715

Subunits (2):
- DCP1A (decapping mRNA 1A): mRNA-decapping enzyme 1A
- DCP2 (decapping mRNA 2): m7GpppN-mRNA hydrolase
